MNXR161208: Phospholipid: diacylglycerol acyltransferase (16:1(9Z)/20:4(5Z,8Z,11Z,14Z)/16:1(9Z))

Reaction: 1,2-Diacyl-sn-glycerol(16:1(9Z)/20:4(5Z,8Z,11Z,14Z)) + Phosphatidylethanolamine(20:5(5Z,8Z,11Z,14Z,17Z)/16:1(9Z)) = 1-20:5(5Z,8Z,11Z,14Z,17Z)-2-lysophosphatidylethanolamine + Triacylglycerol (16:1(9Z)/20:4(5Z,8Z,11Z,14Z)/16:1(9Z))
Not balanced or not checked.
Compounds:
- 1,2-Diacyl-sn-glycerol(16:1(9Z)/20:4(5Z,8Z,11Z,14Z)) (MNXM1091528; biggM:12dgr1619Z204n6)
- Phosphatidylethanolamine(20:5(5Z,8Z,11Z,14Z,17Z)/16:1(9Z)) (MNXM1093901; biggM:pe205n31619Z)
- 1-20:5(5Z,8Z,11Z,14Z,17Z)-2-lysophosphatidylethanolamine (MNXM1091657; biggM:1agpe205)
- Triacylglycerol (16:1(9Z)/20:4(5Z,8Z,11Z,14Z)/16:1(9Z)) (MNXM1094200; biggM:tag1619Z204n61619Z)

The same reaction in each source database:
- BiGG PLDAGAT_HDE_ARA_HDE_PE_14_c (Phospholipid: diacylglycerol acyltransferase (16:1(9Z)/20:4(5Z,8Z,11Z,14Z)/16:1(9Z))): 1-20:5(5Z,8Z,11Z,14Z,17Z)-2-lysophosphatidylethanolamine + Triacylglycerol (16:1(9Z)/20:4(5Z,8Z,11Z,14Z)/16:1(9Z)) = 1,2-Diacyl-sn-glycerol(16:1(9Z)/20:4(5Z,8Z,11Z,14Z)) + Phosphatidylethanolamine(20:5(5Z,8Z,11Z,14Z,17Z)/16:1(9Z))
